# Zotepine (JAN/INN)
KEGG drug D01321
Also called: Setous (TN)

## Properties
- Formula: C18H18ClNOS
- Exact mass: 331.0798
- Mol weight: 331.86

## Efficacy
- Antipsychotic, Dopamine D2 receptor antagonist, Serotonin receptor antagonist

## Targets
- DRD2
- HTR1

## Pathways of the targets
- Neuroactive ligand-receptor interaction (hsa04080)
- Serotonergic synapse (hsa04726)
- Dopaminergic synapse (hsa04728)

## Class
- Neuropsychiatric agent
- DG01478  Dopamine antagonist
- DG01474  Dopamine D2-receptor antagonist
- DG03005  Serotonin-dopamine antagonist (SDA)

## Classification
- Anatomical Therapeutic Chemical (ATC) classification > N NERVOUS SYSTEM > N05 PSYCHOLEPTICS > N05A ANTIPSYCHOTICS > N05AX Other antipsychotics > N05AX11 Zotepine
- Therapeutic category of drugs in Japan > 1  Agents affecting nervous system and sensory organs > 11  Agents affecting central nervous system > 117  Psychotropics > 1179  Others
- Drug groups > Neuropsychiatric agent > DG01478  Dopamine antagonist > DG01474  Dopamine D2-receptor antagonist
- Drug groups > Neuropsychiatric agent > DG03005  Serotonin-dopamine antagonist (SDA)
- Target-based classification of drugs > G Protein-coupled receptors > Rhodopsin family > Dopamine > DRD2
- Target-based classification of drugs > G Protein-coupled receptors > Rhodopsin family > Serotonin > HTR1

## Comment
- Tiepine derivative, Tricyclic compound
- Serotonin-dopamine antagonist (SDA)
- Therapeutic category: 1179
- ATC code: N05AX11
- Product: D01321<JP>

## Cross-references
- CAS: 26615-21-4
- PubChem: 7848384
- ChEBI: 32316
- PDB-CCD: ZOT[PDBj]
- LigandBox: D01321
- J-GLOBAL: J3.479G
